OR5K3 (olfactory receptor, family 5, subfamily K, member 3)
Signalling relations curated in SPIKE. Organism: Homo sapiens.

Member of: Olfactory receptors-F5 (family)